A KEGG ortholog group

Pathways
Ubiquitin mediated proteolysis (map04120)
Protein processing in endoplasmic reticulum (map04141)
Parkinson disease (map05012)
Pathways of neurodegeneration - multiple diseases (map05022)

Functional classification
KEGG Orthology (KO) > Brite Hierarchies > Protein families: genetic information processing > Ubiquitin system
Enzymes > 2. Transferases > 2.3  Acyltransferases > 2.3.2  Aminoacyltransferases > 2.3.2.23  E2 ubiquitin-conjugating enzyme
Ubiquitin system > Ubiquitin-conjugating enzymes (E2) > Ubiquitin-conjugating enzymes

Name of this ortholog: ubiquitin-conjugating enzyme E2 J2
KEGG ortholog K04554
Symbol: UBE2J2, NCUBE2, UBC6
EC: 2.3.2.23

Genes in model organisms
Homo sapiens (human): UBE2J2
Mus musculus (house mouse): Ube2j2
Drosophila melanogaster (fruit fly): CG5823
Caenorhabditis elegans (nematode): ubc-26, ubc-15
Saccharomyces cerevisiae (budding yeast): UBC6
Arabidopsis thaliana (thale cress): UBC34, UBC33
Rattus norvegicus (rat): Ube2j2
Danio rerio (zebrafish): ube2j2
Schizosaccharomyces pombe (fission yeast): ubc6
Oryza sativa japonica (Japanese rice): 4340379

Cross-references
COG: COG5078
GO: 0061631

References
Wang X et al. Ube2j2 ubiquitinates hydroxylated amino acids on ER-associated degradation substrates. J Cell Biol 187:655-68 (2009) doi:10.1083/jcb.200908036
Tiwari S and Weissman AM. Endoplasmic reticulum (ER)-associated degradation of T cell receptor subunits. Involvement of ER-associated ubiquitin-conjugating enzymes (E2s). J Biol Chem 276:16193-200 (2001) doi:10.1074/jbc.M007640200
